Ortholog: glyceraldehyde-3-phosphate dehydrogenase (NADP+) (phosphorylating)
KEGG ortholog K05298
Symbol: GAPA
EC: 1.2.1.13

[Reactions catalysed]
D-Glyceraldehyde 3-phosphate + Orthophosphate + NADP+ <=> 3-Phospho-D-glyceroyl phosphate + NADPH + H+ (R01063)

[Pathways]
Carbon fixation in photosynthetic organisms (map00710)
Metabolic pathways (map01100)
Microbial metabolism in diverse environments (map01120)
Carbon metabolism (map01200)

[Modules]
Reductive pentose phosphate cycle (Calvin cycle) (M00165)

[Functional classification]
Enzymes > 1. Oxidoreductases > 1.2  Acting on the aldehyde or oxo group of donors > 1.2.1  With NAD+ or NADP+ as acceptor > 1.2.1.13  glyceraldehyde-3-phosphate dehydrogenase (NADP+) (phosphorylating)

[Genes in model organisms]
Arabidopsis thaliana (thale cress): GAPA-2, GAPB, GAPA
Oryza sativa japonica (Japanese rice): 4331495, 4336044

[Cross-references]
GO: 0047100

[References]
Shih MC et al. Cloning and chromosomal mapping of nuclear genes encoding chloroplast and cytosolic glyceraldehyde-3-phosphate-dehydrogenase from Arabidopsis thaliana. Gene 104:133-8 (1991) PMID:1916285
